Thbs1
Organism: Mus musculus
Protein name: Thrombospondin-1

Ligands in cell-cell communication lists:
Cd47 (Leukocyte surface antigen CD47): listed by ConnectomeDB2025; most lists have ligand and receptor the other way round; inferred from the human pair; PMID 32948210